3-Iodobenzylguanidine (123I) (JAN)
KEGG drug D01729
Also called: m-Iodobenzylguanidine-123I; MyoMIBG-I 123 (TN)

[Properties]
* Formula: C8H10IN3
* Exact mass: 270.9931
* Mol weight: 275.09

[Efficacy]
* Diagnostic aid, Radioactive agent

[Classification]
* Anatomical Therapeutic Chemical (ATC) classification > V VARIOUS > V09 DIAGNOSTIC RADIOPHARMACEUTICALS > V09I TUMOUR DETECTION > V09IX Other diagnostic radiopharmaceuticals for tumour detection > V09IX01 Iobenguane (123I)
* Therapeutic category of drugs in Japan > 4  Agents affecting cellular function > 43  Radioactive drugs > 430  Radioactive drugs > 4300  Radioactive drugs

[Comment]
* Therapeutic category: 4300
* ATC code: V09IX01
* Chemical structure group: DG01193
* Product (DG01193): D01729<JP> D04559<US>

[Cross-references]
* CAS: 76924-93-1
* PubChem: 7848792
* ChEBI: 135134 32348
* LigandBox: D01729
* J-GLOBAL: J397.920B
